Calcium chloride
KEGG drug group DG00137

## Class
* Gastrointestinal agent
* DG01980  Calcium

## Members
* C08130  Calcium chloride anhydrous
* D02256  Calcium chloride (USP); Calcium chloride hydrate (JP18)  <JP/US>

## Comment
* ATC code: A12AA07 B05XA07 G04BA03
